Cyclic de-hypoxanthine futalosine (cpd17281) in ModelSEED biochemistry

formula C14H13O7, charge -1; SMILES O=C([O-])c1ccc2c(c1)C(=O)CC[C@@]21OC(O)[C@H](O)[C@@H]1O; InChIKey BAUPPZJHTWBQAS-ZZWXXDIBSA-M

Synonyms: (2R,3S,4R)-3,4,5-trihydroxy-4'-oxo-3',4,4',5-tetrahydro-2'H,3H-spiro[furan-2,1'-naphthalene]-6'-carboxylate; Cyclic dehypoxanthine futalosine; cyclic DHFL; cyclic dehypoxanthine futalosine; cyclic dehypoxanthinylfutalosinate; cyclic dehypoxanthinylfutalosine

KEGG C17017; MetaCyc CPD-11419; ChEBI 64270; BiGG cdhxfut

Formed in:
- Dehypoxanthine futalosine => 2 H+ + Cyclic de-hypoxanthine futalosine (rxn15754, EC 1.21.-.-)
- 1,4-Dihydroxy-6-naphthoate => Cyclic de-hypoxanthine futalosine (rxn15755, EC 1.14.-.-)
- 25 H+ + 14 1,4-Dihydroxy-6-naphthoate => 12 Cyclic de-hypoxanthine futalosine (rxn31546)
- S-Adenosyl-L-methionine + Dehypoxanthine futalosine => L-Methionine + H+ + 5'-Deoxyadenosine + Cyclic de-hypoxanthine futalosine (rxn39912, EC 1.21.98.1, 1.21.99.2)
Consumed in:
- Cyclic de-hypoxanthine futalosine <=> 1,4-Dihydroxy-6-naphthoate + UNKNOWN (rxn20984)
- Cyclic de-hypoxanthine futalosine <=> 1,4-Dihydroxy-6-naphthoate + chemical entity (rxn50138)
- Cyclic de-hypoxanthine futalosine <=> Glycerone + 1,4-Dihydroxy-6-naphthoate (rxn59025)